MNXR123071: 3-chlorobenzyl alcohol dehydrogenase

Reaction: NADH + H(+) + 3-chlorobenzaldehyde = (3-Chlorophenyl)methanol + NAD(+)
Mass and charge balanced.
EC numbers: 1.1.1.21 (aldose reductase); 1.1.1.90 (aryl-alcohol dehydrogenase)

The same reaction in each source database:
- MetaCyc RXN-9909: 3-chlorobenzyl alcohol + NAD+ => H+ + 3-chlorobenzaldehyde + NADH
- SABIO-RK 10785: NADH + H+ + 3-Chlorobenzaldehyde = NAD+ + 3-Chlorobenzyl alcohol
- ModelSEED rxn25928 (3-chlorobenzyl alcohol dehydrogenase; RXN-9909.c): NAD + 3-chlorobenzyl alcohol = NADH + H+ + 3-chlorobenzaldehyde
